MNXR191271: 4-keto-anhydrotetracycline:FADH2 oxidoreductase (7-halogenating)

Reaction: FADH2 (MNXM1105762) + 4 H(+) (MNXM1) + 4-dedimethylamino-4-oxo-anhydrotetracycline (MNXM735056) + O2 (MNXM735438) + chloride (MNXM735978) = FAD (MNXM1364149) + 4-dedimethylamine-4-oxo-anhydro-7-Cl-tetracycline (MNXM735053) + 2 H2O (WATER)
Mass and charge balanced.
Compounds:
- FADH2 (MNXM1105762; chebi:58307), C27H33N9O15P2, charge -2, SMILES CC1=CC2=C(C=C1C)N(C[C@H](O)[C@H](O)[C@H](O)COP(=O)([O-])OP(=O)([O-])OC[C@H]1O[C@@H](N3C=NC4=C3N=CN=C4N)[C@H](O)[C@@H]1O)C1=C(N2)C(=O)NC(=O)N1
- H(+) (MNXM1; mnx:PROTON), H, charge 1, SMILES [H+]
- 4-dedimethylamino-4-oxo-anhydrotetracycline (MNXM735056; chebi:132737), C20H14NO8, charge -1, SMILES CC1=C2C=CC=C(O)C2=C(O)C2=C1C[C@H]1C(=O)C([O-])=C(C(N)=O)C(=O)[C@@]1(O)C2=O
- O2 (MNXM735438; chebi:15379), O2, charge 0, SMILES O=O
- chloride (MNXM735978; chebi:17996), Cl, charge -1, SMILES [Cl-]
- FAD (MNXM1364149; chebi:57692), C27H33N9O15P2, charge 0, SMILES CC1=CC2=C(C=C1C)N(C[C@H](O)[C@H](O)[C@H](O)COP(=O)(O)OP(=O)(O)OC[C@H]1O[C@@H](N3C=NC4=C3N=CN=C4N)[C@H](O)[C@@H]1O)C1=NC(=O)NC(=O)C1=N2
- 4-dedimethylamine-4-oxo-anhydro-7-Cl-tetracycline (MNXM735053; chebi:28392), C20H14ClNO8, charge 0, SMILES CC1=C2C[C@H]3C(=O)C(O)=C(C(N)=O)C(=O)[C@@]3(O)C(=O)C2=C(O)C2=C(O)C=CC(Cl)=C12
- H2O (WATER; mnx:WATER), H2O, charge 0, SMILES [H]O[H]

The same reaction in each source database:
- ModelSEED rxn39500 (4-keto-anhydrotetracycline:FADH2 oxidoreductase (7-halogenating)): O2 + H+ + Cl- + FADH2 + 4-Dedimethylamino-4-oxo-anhydrotetracycline = 2 H2O + FAD + 4-Dedimethylamine-4-oxo-anhydro-7-Cl-tetracycline
